Smallbone2009_FBAmodel_GeometricPerspective (BioModels MODEL1105180000): Reactions with no subsystem
Organism: an unnamed organism
3 reactions.

reaction | equation | compartment | EC | gene rule | PMID
v2 | A ⇌ B | cell | - | - | -
v3 | A ⇌ B | cell | - | - | -
v4 | A ⇌ B | cell | - | - | -